MNXR102778: PI4P5K 18 1 18 1

Reaction: Phosphatidylinositol 4,5-bisphosphate (homo sapiens, C18:1, C18:1) (MNXM146604) + ATP (MNXM3) = Pail345p hs 18 1 18 1 (MNXM147553) + ADP (MNXM40333)
Not balanced or not checked.
Compounds:
- Phosphatidylinositol 4,5-bisphosphate (homo sapiens, C18:1, C18:1) (MNXM146604; biggM:pail45p_hs_18_1_18_1)
- ATP (MNXM3; chebi:30616), C10H12N5O13P3, charge -4, SMILES NC1=NC=NC2=C1N=CN2[C@@H]1O[C@H](COP(=O)([O-])OP(=O)([O-])OP(=O)([O-])[O-])[C@@H](O)[C@H]1O
- Pail345p hs 18 1 18 1 (MNXM147553; biggM:pail345p_hs_18_1_18_1)
- ADP (MNXM40333; chebi:456216), C10H12N5O10P2, charge -3, SMILES NC1=NC=NC2=C1N=CN2[C@@H]1O[C@H](COP(=O)([O-])OP(=O)([O-])[O-])[C@@H](O)[C@H]1O

The same reaction in each source database:
- BiGG PI4P5K_18_1_18_1 (PI4P5K 18 1 18 1): ADP C10H12N5O10P2 + H+ + Pail345p hs 18 1 18 1[c] = ATP C10H12N5O13P3 + Phosphatidylinositol 4,5-bisphosphate (homo sapiens, C18:1, C18:1)
